Pathway figure: Proposed model for the hypotensive mechanisms of Murtilla fruit extract
Paper: Antioxidant and Vasodilator Activity of Ugni molinae Turcz. (Murtilla) and Its Modulatory Mechanism in Hypotensive Response. Ignacio Jofré, et al. Oxid Med Cell Longev. 2016;2016:6513416. PMC5027056, F5
Possible Homo sapiens genes, matched automatically to the figure's text: NOS3, NT5C2, PRKG1, SGCB

Caption: Proposed model for the hypotensive mechanisms of Murtilla fruit extract. The phenolic compounds in Murtilla activate the vasorelaxation response partially by nitric oxide synthase (NOS)/guanylate cyclase when the tissue is exposed to low concentrations of the extract, while at high concentrations the effect is unspecific or vasodilation could be regulated by an alternative pathway. However, when the smooth muscle cell is blocked using a protein kinase G inhibitor, the effect is no longer dependent on eNOS; otherwise it is apparently modulated by an alternative pathway, as we did not observe an inhibitory effect upon stimulation with the extract. In the smooth muscle cell, there could be a hyperpolarization phenomenon leading to vasorelaxation when small-conductance Kca channels are inhibited, probably because large-conductance channels remain active and enhance the vasodilator effects of the extract. In other words, this hyperpolarization in smooth muscle cells leads calcium channels to close, so decreasing the concentration of intracellular calcium and inducing vasodilation.
